Pathway figure: Siglec-G in various immune cells
Paper: The Role of Siglec-G on Immune Cells in Sepsis. William Royster, et al. Front Immunol. 2021;12:621627. PMC7940683, F2
Text mining of the figure suggests these Homo sapiens genes: BCR, CD24, TLR4, LYN, NFATC1, HMGB1, SIGLEC6, CD80, RIGI, CBL, MAVS, STAT3, IRF3

Caption: The role of Siglec-G in various immune cells. (A) Antigen recognition by the B cell receptor (BCR) on B-1a cells triggers a Ca++ influx and activates NFATc1 via calcineurin. This leads to the survival, proliferation, and activation of B-1a cells. Siglec-G is recruited to the antigen-activated mIgM, where it binds sialic acid moieties on the mIgM. The ITIM domain of Siglec-G is phosphorylated by Lyn kinase, resulting in the recruitment of the tyrosine phosphatase SHP1, inhibiting both mIgM-induced Ca++signaling and NFATc1 expression. Siglec-G also inhibits NF-κB activation and regulates NF-κB-dependent B-1a cells activation, proliferation, and survival. (B) Damage-associated molecular patterns (DAMPs) like HMGB1, HSP70, and HSP90 are released from damaged cells during sterile or infectious inflammation. DAMPs are recognized by TLRs, which subsequently activates NF-κB and increases the expression of proinflammatory cytokines. CD24 expressed on the surface of dendritic cells (DCs) binds DAMPs. CD24 also binds to Siglec-G, thereby forming a tri-molecular complex. This leads to the activation of SHP1 through Siglec-G-mediated signaling. SHP1 inhibits DAMPs-mediated activation of NF-κB, ultimately leading to the decreased production of pro-inflammatory cytokines. (C) In macrophages, double-stranded RNA viruses enter into the cells and recognize RIG-1 coupled with MAVS receptors and activate the transcription factors NF-κB and IRF3. NF-κB increases the expression of Siglec-G as a positive feedback loop mechanism, and increases the expression of pro-inflammatory cytokines. IRF3 increases the expression of type I IFNs. RNA viruses also bind to Siglec-G and activates its associated SHP2, which causes Cbl-dependent ubiquitylation and proteasomal degradation of RIG-I, leading to the suppression of IFNβ expression through a negative feedback loop. (D) HMGB1 induces TCR-, and CD28-mediated T cell activation, proliferation, and cytokine production through TLR4-NF-κB- and STAT3-dependent pathway. HMGB1 increases Siglec-G expression through TLR4-NF-κB pathway. HMGB1 binds to CD24, and CD24 binds to Siglec-G. This tri-molecular complex activates SHP1 and SHP2 to inhibit NF-κB and STAT3 activation, leading to the decreased cellular activation and proliferation.
